Organism: Bacillus cereus (strain AH820)

Sub-pathway: 5-amino-1-(5-phospho-D-ribosyl)imidazole from N(2)-formyl-N(1)-(5-phospho-D-ribosyl)glycinamide
Step 1 of 2: Phosphoribosylformylglycinamidine synthase subunit PurL, gene purL (BCAH820_0326), UniProt B7JM85, EC 6.3.5.3
  N(2)-formyl-N(1)-(5-phospho-beta-D-ribosyl)glycinamide + L-glutamine + ATP + H2O = 2-formamido-N(1)-(5-O-phospho-beta-D-ribosyl)acetamidine + L-glutamate + ADP + phosphate + H(+) [RHEA:17129]
  Location: Cytoplasm
  Function: Part of the phosphoribosylformylglycinamidine synthase complex involved in the purines biosynthetic pathway. Catalyzes the ATP-dependent conversion of formylglycinamide ribonucleotide (FGAR) and glutamine to yield formylglycinamidine ribonucleotide (FGAM) and glutamate. The FGAM synthase complex is composed of three subunits. PurQ produces an ammonia molecule by converting glutamine to glutamate. PurL transfers the ammonia molecule to FGAR to form FGAM in an ATP-dependent manner. PurS interacts with PurQ and PurL and is thought to assist in the transfer of the ammonia molecule from PurQ to PurL.
  Evidence for the pathway: by sequence model
Step 1 of 2: Phosphoribosylformylglycinamidine synthase subunit PurQ, gene purQ (BCAH820_0325), UniProt B7JM84, EC 6.3.5.3, 3.5.1.2
  N(2)-formyl-N(1)-(5-phospho-beta-D-ribosyl)glycinamide + L-glutamine + ATP + H2O = 2-formamido-N(1)-(5-O-phospho-beta-D-ribosyl)acetamidine + L-glutamate + ADP + phosphate + H(+) [RHEA:17129]
  L-glutamine + H2O = L-glutamate + NH4(+) [RHEA:15889]
  Location: Cytoplasm
  Evidence for the pathway: by sequence model
Step 2 of 2: Phosphoribosylformylglycinamidine cyclo-ligase, gene purM (BCAH820_0328), UniProt B7JM87, EC 6.3.3.1
  2-formamido-N(1)-(5-O-phospho-beta-D-ribosyl)acetamidine + ATP = 5-amino-1-(5-phospho-beta-D-ribosyl)imidazole + ADP + phosphate + H(+) [RHEA:23032]
  Location: Cytoplasm
  Evidence for the pathway: by sequence model

Sub-pathway: 5-amino-1-(5-phospho-D-ribosyl)imidazole-4-carboxamide from 5-amino-1-(5-phospho-D-ribosyl)imidazole-4-carboxylate
Step 1 of 2: Phosphoribosylaminoimidazole-succinocarboxamide synthase, gene purC (BCAH820_0323), UniProt B7JM82, EC 6.3.2.6
  5-amino-1-(5-phospho-D-ribosyl)imidazole-4-carboxylate + L-aspartate + ATP = (2S)-2-[5-amino-1-(5-phospho-beta-D-ribosyl)imidazole-4-carboxamido]succinate + ADP + phosphate + 2 H(+) [RHEA:22628]
  Evidence for the pathway: by sequence model

Sub-pathway: 5-formamido-1-(5-phospho-D-ribosyl)imidazole-4-carboxamide from 5-amino-1-(5-phospho-D-ribosyl)imidazole-4-carboxamide (10-formyl THF route)
Step 1 of 1: Bifunctional purine biosynthesis protein PurH, gene purH (BCAH820_0330), UniProt B7JM89, EC 2.1.2.3, 3.5.4.10
  (6R)-10-formyltetrahydrofolate + 5-amino-1-(5-phospho-beta-D-ribosyl)imidazole-4-carboxamide = 5-formamido-1-(5-phospho-D-ribosyl)imidazole-4-carboxamide + (6S)-5,6,7,8-tetrahydrofolate [RHEA:22192]
  IMP + H2O = 5-formamido-1-(5-phospho-D-ribosyl)imidazole-4-carboxamide [RHEA:18445]
  Evidence for the pathway: by sequence model

Sub-pathway: IMP from 5-formamido-1-(5-phospho-D-ribosyl)imidazole-4-carboxamide
Step 1 of 1: Bifunctional purine biosynthesis protein PurH, gene purH (BCAH820_0330), UniProt B7JM89, EC 2.1.2.3, 3.5.4.10
  (6R)-10-formyltetrahydrofolate + 5-amino-1-(5-phospho-beta-D-ribosyl)imidazole-4-carboxamide = 5-formamido-1-(5-phospho-D-ribosyl)imidazole-4-carboxamide + (6S)-5,6,7,8-tetrahydrofolate [RHEA:22192]
  IMP + H2O = 5-formamido-1-(5-phospho-D-ribosyl)imidazole-4-carboxamide [RHEA:18445]
  Evidence for the pathway: by sequence model

Pathway: IMP biosynthesis via de novo pathway (purine metabolism) in Bacillus cereus (strain AH820).
